Wdfy1: innate immunity interactions
Curated in InnateDB. Organism: Mus musculus.

- Complex of 3 interactors (physical association). anti bait coimmunoprecipitation, macrophage, ascites, PMID 25736436
- Wdfy1 interacts with Tlr3 (physical association). anti bait coimmunoprecipitation, macrophage, ascites, PMID 25736436